PSMD4: pathway-derived functional interactions
Reactome functional interaction network. Organism: Homo sapiens.

- PSMD4 is functionally linked, without direction, to [same complex, same reaction, shared input] PSMD14.
- PSMD4 is functionally linked, without direction, to [same complex, shared input] ADRM1, HEL-S-275, PAAF1, PSMC1, PSMC2, PSMC3, PSMC4, PSMC5, PSMC6, PSMD1, PSMD10, PSMD11, PSMD12, PSMD13, PSMD2, PSMD3, PSMD5, PSMD6, PSMD7, PSMD8, SEM1.
- PSMD4 is functionally linked, without direction, to [same complex] RPN2.
- PSMD4 is functionally linked, without direction, to [shared input] PSMA1, PSMA2, PSMA3, PSMA4, PSMA5, PSMA6, PSMA7, PSMA8, PSMB1, PSMB2, PSMB3, PSMB4, PSMB5, PSMB6, PSMB7, PSME4.